3-deoxy-D-manno-octulosonate biosynthesis in Salmonella typhi

Class: Carbohydrate biosynthesis

Sub-pathway: 3-deoxy-D-manno-octulosonate from D-ribulose 5-phosphate
Step 1 of 3: Arabinose 5-phosphate isomerase KdsD, gene kdsD (STY3494), UniProt Q8Z3G6, EC 5.3.1.13
  D-arabinose 5-phosphate = D-ribulose 5-phosphate [RHEA:23104]
  Function: Involved in the biosynthesis of 3-deoxy-D-manno-octulosonate (KDO), a unique 8-carbon sugar component of lipopolysaccharides (LPSs). Catalyzes the reversible aldol-ketol isomerization between D-ribulose 5-phosphate (Ru5P) and D-arabinose 5-phosphate (A5P) (By similarity).
Step 2 of 3: 2-dehydro-3-deoxyphosphooctonate aldolase, gene kdsA (STY1897), UniProt P65216, EC 2.5.1.55
  D-arabinose 5-phosphate + phosphoenolpyruvate + H2O = 3-deoxy-alpha-D-manno-2-octulosonate-8-phosphate + phosphate [RHEA:14053]
  Location: Cytoplasm
  Evidence for the pathway: by sequence model
Step 3 of 3: 3-deoxy-D-manno-octulosonate 8-phosphate phosphatase KdsC, gene kdsC (STY3495), UniProt Q8Z3G5, EC 3.1.3.45
  3-deoxy-alpha-D-manno-2-octulosonate-8-phosphate + H2O = 3-deoxy-alpha-D-manno-oct-2-ulosonate + phosphate [RHEA:11500] PMID:25848029
  Cofactors: Mg(2+)
  Evidence for the pathway: by similarity
